Signaling Pathways Related to Oxidative Stress in Diabetic Cardiomyopathy
Signaling Pathways Related to Oxidative Stress in Diabetic Cardiomyopathy. Meng-ling Peng, et al. Front Endocrinol (Lausanne). 2022;13:907757. PMC9240190, F2

PI3K/AKT signaling pathway. Insulin binds to its receptor, causing the recruitment of downstream signaling molecules, such as IRSs. The phosphorylation of IRS enables binding of PI3K, which phosphorylates PIP2 to form PIP3, while PTEN can dephosphorylate PIP3. A high concentration of PIP3 causes the recruitment of PDK1, which promotes activation of AKT. In turn, AKT induces glycogen storage by inhibiting GSK-3β, and increases uptake of glucose by promoting translocation of GLUT4 vesicles. PTP1B serves as an important negative regulator of insulin signaling. In addition, AKT inhibits mTORC1 by inhibiting TSC1/2, and PI3K/AKT activates eNOS, leading to the release of NO. In DCM, the PI3K/AKT pathway is blocked, resulting in decreases in intracellular glucose transport and NO bioavailability. PI3K, phosphatidylinositol 3-kinase; PKB/AKT, protein kinase B; IRSs, insulin receptor substrates; PIP2, phosphatidylinositol 4;5-bisphosphate; PIP3, phosphatidylinositol 3;4;5-bisphosphate; PDK1, 3-phosphoinositide-dependent protein kinase 1; mTORC1, mechanistic target of rapamycin complex 1; TSC1;2, tuberous sclerosis complex 1;2; GSK-3β, glycogen synthase kinase 3β.

Automatic matches of the figure's words to Homo sapiens gene names (unchecked): IRS1, IRS2, PTEN, PDK1, GSK3B
Automatic matches of the figure's words to Mus musculus gene names (unchecked): Irs1, Irs2, Pten, Pdk1, Gsk3b
